# cytoskeleton-associated protein 5
KEGG ortholog K16803
Symbol: CKAP5

[Functional classification]
  KEGG Orthology (KO) > Brite Hierarchies > Protein families: genetic information processing > Chromosome and associated proteins
  KEGG Orthology (KO) > Brite Hierarchies > Protein families: signaling and cellular processes > Cytoskeleton proteins
  Chromosome and associated proteins > Eukaryotic type > Centrosome formation proteins > Spindle formation proteins
  Cytoskeleton proteins > Eukaryotic cytoskeleton proteins > Microtubules > Tubulin-binding proteins > XMAP215

[Genes in model organisms]
  Homo sapiens (human): CKAP5
  Mus musculus (house mouse): Ckap5
  Drosophila melanogaster (fruit fly): msps
  Caenorhabditis elegans (nematode): zyg-9
  Arabidopsis thaliana (thale cress): MOR1
  Rattus norvegicus (rat): Ckap5
  Danio rerio (zebrafish): ckap5
  Oryza sativa japonica (Japanese rice): MOR1

[References]
  Gergely F et al. The ch-TOG/XMAP215 protein is essential for spindle pole organization in human somatic cells. Genes Dev 17:336-41 (2003) doi:10.1101/gad.245603
